PAU17 (SGD:S000003948)
Organism: Saccharomyces cerevisiae S288C
Type: Gene Ontology causal activity model

Annotated activities:
- PAU17 has no recorded molecular function [GO_REF:0000015]
- PAU17 has no recorded biological process [GO_REF:0000015]
Other statements:
- PAU17 (located in fungal-type vacuole) [PMID 26928762]